Target: PSORS1C2
Organism: Homo sapiens
Identifier: Q9UIG4
Protein name: Psoriasis susceptibility 1 candidate gene 2 protein

Regulation collected from pathway and interaction resources:
Binding partners, no direction known: VASP [HuRI, IntAct; PMID 32296183]

Intercellular roles and location: ecm, secreted